TUBA1A: pathway-derived functional interactions
Reactome functional interaction network. Organism: Homo sapiens.

TUBA1A acts on [catalysis] RAB8A.
TUBA1A is acted on by [activation] SEPTIN2.
TUBA1A is acted on by [catalysis, same complex, shared input] PLK1.
TUBA1A is functionally linked, without direction, to [same complex, shared input] AHI1, AJUBA, B9D1, B9D2, BORA, C2CD3, CC2D2A, CCT2, CCT3, CCT4, CCT5, CCT6A, CCT7, CCT8, CEP164, CEP83, CEP89, FBF1, HMMR, MARK4, MKS1, MZT1, MZT2A, MZT2B, NEDD1, NME7, NPHP1, NPHP4, NUMA1, PFDN1, PFDN2, PFDN4, PFDN5, PFDN6, RAB11A, RAB3IP, RPGRIP1L, SCLT1, TBCB, TBCC, TBCD, TBCE, TCP1, TCTN1, TCTN2, TCTN3, TMEM216, TMEM67, TPX2, TTBK2, TUBB1, TUBB2A, TUBB2B, TUBB3, TUBB4A, TUBB4B, TUBB6, TUBG1, TUBG2, TUBGCP2, TUBGCP3, TUBGCP4, TUBGCP5, TUBGCP6, VBP1.
TUBA1A is functionally linked, without direction, to [same complex] ACTR1A, AKAP9, ALMS1, AURKA, CCP110, CDK1, CDK5RAP2, CEP131, CEP135, CEP152, CEP162, CEP192, CEP250, CEP290, CEP41, CEP43, CEP57, CEP63, CEP70, CEP72, CEP76, CEP78, CEP97, CETN2, CKAP5, CLASP1, CNTRL, CPAP, CSNK1D, CSNK1E, DCTN1, DCTN2, DCTN3, DYNC1H1, DYNC1I2, DYNLL1, HAUS1, HAUS2, HAUS3, HAUS4, HAUS5, HAUS6, HAUS7, HAUS8, HSP90AA1, IQCB1, KIF24, MAPRE1, NDE1, NEK2, NINL, ODF2, OFD1, PAFAH1B1, PCM1, PCNT, PLK4, PPP2R1A, PRKACA, PRKAR2B, SDCCAG8, SFI1, SSNA1, TUBA4A, TUBB, YWHAE, YWHAG.